PurR regulon
Erwinia carotovora subsp. atroseptica SCRI1043, RegPrecise 3

Biological process: Purine metabolism
Effector: Hypoxanthine; Guanine
Regulator family: LacI
Regulator locus tag: ECA1925
Regulog: PurR - Enterobacteriales
Regulator type: Transcription factor
Regulation mode: repressor
Size: 31 genes in 22 operons
Method: comparative genomics reconstruction; positions are relative to the first gene's start codon

Regulated operons:
- tsx. Site: AGGCAACCGTTTTCGT at -129 (score 5.6). Genes: tsx (ECA3796): nucleoside-specific channel-forming protein.
- cvpA-purF-ubiX. Site: ACGCAAACGTTTTCTT at -90 (score 5.9). Genes: cvpA (ECA3053): membrane protein required for colicin V production; purF (ECA3052): amidophosphoribosyltransferase; ubiX (ECA3051): 3-octaprenyl-4-hydroxybenzoate decarboxylase.
- xanP. Site: TAGCAAACGTTTGCTT at -74 (score 4.9). Genes: xanP (ECA0035): xanthine/uracil permease, NCS2 family.
- purH-purD. Site: ACGCAAACGTTTTCGC at -159 (score 5.9). Genes: purH (ECA0241): phosphoribosylaminoimidazolecarboxamide formyltransferase / IMP cyclohydrolase; purD (ECA0240): phosphoribosylamine--glycine ligase.
- purE-purK. Site: ACGCAACCGTTTTCCT at -130 (score 5.5). Genes: purE (ECA3156): phosphoribosylaminoimidazole carboxylase catalytic subunit; purK (ECA3157): phosphoribosylaminoimidazole carboxylase ATPase subunit.
- purM-purN. Site: TCGCAAACGATTGCCT at -129 (score 4.6). Genes: purM (ECA1254): phosphoribosylformylglycinamidine cyclo-ligase; purN (ECA1253): phosphoribosylglycinamide formyltransferase 1.
- serA. Site: AAGCAATCGTTTGTAT at -98 (score 4.4). Genes: serA (ECA3905): D-3-phosphoglycerate dehydrogenase.
- purR. Site: AGGCAAACGATTAACA at -60 (score 4.3). Genes: purR (ECA1925): purine nucleotide synthesis repressor.
- purB. Site: ACGCAAACGCTTTCCT at 184 (score 5.1). Genes: purB (ECA2444): adenylosuccinate lyase.
- purT. Site: ACGCAAACGTTTTCGT at -59 (score 6). Genes: purT (ECA2477): phosphoribosylglycinamide formyltransferase 2.
- purA. Site: GCGCAACCGTGTGCTA at -81 (score 4.2). Genes: purA (ECA3929): adenylosuccinate synthetase.
- purL. Site: ACGCAAACGGTTTCGT at -113 (score 5.9). Genes: purL (ECA3258): phosphoribosylformylglycinamidine synthase.
- guaB-guaA. Site: AGGCAATCGATTACGC at -79 (score 5.2). Genes: guaB (ECA3209): inosine-5'-monophosphate dehydrogenase; guaA (ECA3208): GMP synthase.
- pyrB-pyrI. Site: AAGCAACCGATTGCGA at -289 (score 4.7). Genes: pyrB (ECA0382): aspartate carbamoyltransferase catalytic subunit; pyrI (ECA0381): aspartate carbamoyltransferase, regulatory subunit.
- yhhQ. Site: ACGACAACGTTTGCGC at -150 (score 4.1). Genes: yhhQ (ECA4354): conserved inner membrane protein.
- carA-carB. Site: TAGCAACCGTTTACTT at -239 (score 5). Genes: carA (ECA3871): carbamoyl-phosphate synthase small subunit; carB (ECA3870): carbamoyl-phosphate synthase large subunit.
- pyrD. Site: CCGCAAACGTTTTACT at -126 (score 4.7). Genes: pyrD (ECA2538): dihydroorotate dehydrogenase.
- glyA. Site: AGCTAATCGTTTGCGT at -152 (score 3.8). Genes: glyA (ECA3250): serine/glycine hydroxymethyltransferase.
- prs. Site: AAGAAAACGTTTTCGT at -354 (score 5.1). Genes: prs (ECA2186): ribose-phosphate pyrophosphokinase.
- purP. Site: ACGGAAACGATTGCCG at 162 (score 4). Genes: purP (ECA4464): high affinity adenine permease.
- yjcD. Sites: ACAGTAACGTTTTCCG at -162 (score 3.4); AGCTAATCGTTTGCGT at -131 (score 3.8). Genes: yjcD (ECA0783): putative xanthine/uracil permease.
- ydiJ-ydiI. Site: GCGCACACGATTGCGA at -237 (score 4.2). Genes: ydiJ (ECA1856): predicted FAD-linked oxidoreductase; ydiI (ECA1857): thioesterase superfamily protein.
